Foxd3 (forkhead box D3)
Mus musculus, TRRUST v2

Content: regulatory links found by sentence-based text mining and checked by hand

Activated targets (1):
- Grb2 (growth factor receptor bound protein 2): PMID 24116161
